Platelet activation, aggregation and fibrin formation
Targeting Platelet Thrombin Receptor Signaling to Prevent Thrombosis. Eric L. Wallace, et al. Pharmaceuticals (Basel). 2013 Aug;6(8):915-928. PMC3817733, F2

Platelet activation, aggregation and fibrin formation. Platelet activation, aggregation and fibrin production, occur via complex intracellular signaling processes and are regulated by cellular receptors. Platelets adhere to and then are activated by collagen, von Willebrand factor (vWF), and other adhesive proteins. These interactions are triggered when adhesive proteins interact with platelet glycoprotein (GP) receptors, several of which are members of the integrin family. Key GP receptors are displayed above. Platelet activation is reinforced with the release of contents, which includes ADP and other mediators. Thrombin can be generated locally or on the activated-platelet surface. Thrombin then cleaves to the protease-activating receptors (PAR) to expose a tethered ligand that serves to self-bind to PAR, triggering a confirmation that allow interactions with G proteins. PAR-1 couples to Gq protein to stimulate platelet activation. Additional, Gi-coupled pathways attenuate adenylyl cyclase activity, thereby lowering intracellular levels of the platelet inhibitor cAMP. PAR also couples to Gq proteins to stimulate platelet activation. The major platelet receptor GPIIb/IIIa (integrin αIIbβ3), mediates the final common pathway of platelet activation by undergoing a conformational change that enables the binding of multivalent ligands, such as fibrinogen and vWF, which cross-link adjacent platelets into aggregates.
